Wdr48 (MGI:MGI:1914811)
GO-CAM causal activity model. Organism: Mus musculus.

Annotated activities:
- Wdr48 acts causally upstream of or within positive regulation of epithelial cell proliferation [mutant phenotype: PMID 24001775]
- Wdr48 acts causally upstream of or within skin development [mutant phenotype: PMID 24001775]
- Wdr48 acts causally upstream of or within seminiferous tubule development [mutant phenotype: PMID 24001775]
- Wdr48 acts causally upstream of or within single fertilization [mutant phenotype: PMID 24001775]
- Wdr48 acts causally upstream of or within spermatogenesis [mutant phenotype: PMID 24001775]
- Wdr48 acts causally upstream of or within male gonad development [mutant phenotype: PMID 24001775]
- Wdr48 acts causally upstream of or within DNA damage response [mutant phenotype: PMID 24001775]
- Wdr48 acts causally upstream of or within multicellular organism growth [mutant phenotype: PMID 24001775]
- Wdr48 acts causally upstream of or within skeletal system morphogenesis [mutant phenotype: PMID 24001775]
- Wdr48 acts causally upstream of or within double-strand break repair via homologous recombination [mutant phenotype: PMID 24001775]
- Wdr48 acts causally upstream of or within regulation of protein monoubiquitination [mutant phenotype: PMID 24001775]
- Wdr48 acts causally upstream of or within homeostasis of number of cells [mutant phenotype: PMID 24001775]
- Wdr48 acts causally upstream of or within embryonic organ development [mutant phenotype: PMID 24001775]